Caption: The Succinate synthesis pathway in the electroactive E. coli T110 assisted by CCM. A succinate synthesis pathway was constructed mainly by eliminating competing fermentation pathways and activating phosphoenolpyruvate carboxykinase. Using CCM, PCK and PPC were supplemented with increased amounts of CO2. In the electroactive E. coli T110 chassis, electricity from the MES system was utilized for increased succinate production
Paper: Engineering an electroactive Escherichia coli for the microbial electrosynthesis of succinate from glucose and CO2. Zaiqiang Wu, et al. Microb Cell Fact. 2019;18:15. PMC6348651, F5
Pathway figure: The Succinate synthesis pathway in the electroactive E
